UMP biosynthesis via de novo pathway in Sinorhizobium fredii (strain NBRC 101917 / NGR234)

Class: Pyrimidine metabolism

Sub-pathway: (S)-dihydroorotate from bicarbonate
Step 2 of 3: Aspartate carbamoyltransferase catalytic subunit, gene pyrB (NGR_c10900), UniProt C3MA97, EC 2.1.3.2
  carbamoyl phosphate + L-aspartate = N-carbamoyl-L-aspartate + phosphate + H(+) [RHEA:20013]
  Function: Catalyzes the condensation of carbamoyl phosphate and aspartate to form carbamoyl aspartate and inorganic phosphate, the committed step in the de novo pyrimidine nucleotide biosynthesis pathway.
  Evidence for the pathway: by sequence model
Step 3 of 3: Dihydroorotase, gene pyrC (NGR_c01140), UniProt C3MF80, EC 3.5.2.3
  (S)-dihydroorotate + H2O = N-carbamoyl-L-aspartate + H(+) [RHEA:24296]
  Cofactors: Zn(2+)
  Function: Catalyzes the reversible cyclization of carbamoyl aspartate to dihydroorotate.
  Evidence for the pathway: by sequence model

Sub-pathway: orotate from (S)-dihydroorotate (quinone route)
Step 1 of 1: Dihydroorotate dehydrogenase (quinone), gene pyrD (NGR_c01810), UniProt C3MFT0, EC 1.3.5.2
  (S)-dihydroorotate + a quinone = orotate + a quinol [RHEA:30187]
  Cofactors: FMN
  Location: Cell membrane; Peripheral membrane protein
  Function: Catalyzes the conversion of dihydroorotate to orotate with quinone as electron acceptor.
  Evidence for the pathway: by sequence model

Sub-pathway: UMP from orotate
Step 1 of 2: Orotate phosphoribosyltransferase, gene pyrE (NGR_c01150), UniProt C3MF81, EC 2.4.2.10
  orotidine 5'-phosphate + diphosphate = orotate + 5-phospho-alpha-D-ribose 1-diphosphate [RHEA:10380]
  Cofactors: Mg(2+)
  Function: Catalyzes the transfer of a ribosyl phosphate group from 5-phosphoribose 1-diphosphate to orotate, leading to the formation of orotidine monophosphate (OMP).
  Evidence for the pathway: by sequence model
